An enzyme

Reaction:
UDP-alpha-D-glucose + [protein with EGF-like domain]-L-serine = UDP + [protein with EGF-like domain]-3-O-(beta-D-glucosyl)-L-serine

Reactions in KEGG:
UDP-D-glucose + [Protein]-L-serine <=> UDP + G13051 (R09315)

Substrates:
UDP-alpha-D-glucose; [protein with EGF-like domain]-L-serine

Products:
UDP; [protein with EGF-like domain]-3-O-(beta-D-glucosyl)-L-serine

Pathways:
Other types of O-glycan biosynthesis (map00514)

Name of this enzyme: EGF-domain serine glucosyltransferase
EC 2.4.1.376
Class: Transferases > Glycosyltransferases > Hexosyltransferases
Systematic name: UDP-alpha-D-glucose:[protein with EGF-like domain]-L-serine O-beta-glucosyltransferase (configuration-inverting)
Also called: POGLUT1 (gene name) (ambiguous); rumi (gene name) (ambiguous)

Comment:
The enzyme, found in animals and insects, is involved in the biosynthesis of the alpha-D-xylosyl-(1->3)-alpha-D-xylosyl-(1->3)-beta-D-glucosyl trisaccharide on epidermal growth factor-like (EGF-like) domains. Glycosylation takes place at the serine in the C-X-S-X-P-C motif. The enzyme is bifunctional also being active with UDP-alpha-xylose as donor (EC 2.4.2.63, EGF-domain serine xylosyltransferase). When present on Notch proteins, the trisaccharide functions as a modulator of the signalling activity of this protein.

Orthologs:
EGF-domain serine glucosyl/xylosyltransferase (POGLUT1, RUMI, K13667): human POGLUT1

History:
EC 2.4.1.376 created 2020

References:
Li Z et al. Structural basis of Notch O-glucosylation and O-xylosylation by mammalian protein-O-glucosyltransferase 1 (POGLUT1). Nat Commun 8:185 (2017) PMID:28775322
